MNXR115889: 10-formyltetrahydrofolate amidohydrolase

Reaction: a tetrahydrofolate + formate = an N10-formyltetrahydrofolate + H2O
Not balanced or not checked.
Compounds:
- a tetrahydrofolate (MNXM13027; metacycM:THF-GLU-N), C19H21N7O5*, charge -1, SMILES [*]C(=O)CC[C@H](NC(=O)C1=CC=C(NC[C@H]2CNC3=C(N2)C(=O)NC(N)=N3)C=C1)C(=O)[O-]
- formate (MNXM39; chebi:15740), CHO2, charge -1, SMILES [H]C(=O)[O-]
- an N10-formyltetrahydrofolate (MNXM8615; metacycM:FORMYL-THF-GLU-N), C20H21N7O6*, charge -1, SMILES [*]C(=O)CC[C@H](NC(=O)C1=CC=C(N(C=O)C[C@H]2CNC3=C(N2)C(=O)NC(N)=N3)C=C1)C(=O)[O-]
- H2O (WATER; mnx:WATER), H2O, charge 0, SMILES [H]O[H]
EC numbers: 3.5.1.10 (formyltetrahydrofolate deformylase)

The same reaction in each source database:
- MetaCyc FORMYLTHFDEFORMYL-RXN (10-formyltetrahydrofolate amidohydrolase): an N10-formyltetrahydrofolate + H2O => a tetrahydrofolate + formate + H+
- ModelSEED rxn48075 (10-formyltetrahydrofolate amidohydrolase): H2O + FORMYL-THF-GLU-N = Formate + H+ + THF-GLU-N
